ATP synthase subunit b, mitochondrial (gene ATP5F1, UniProt P24539, HMDBP01419, locus 1p13.2); also called ATPase subunit b

Organism: Homo sapiens
Type: enzyme
Location: Mitochondrion; Mitochondrion inner membrane
General function: Involved in hydrogen ion transmembrane transporter activity
Specific function: Mitochondrial membrane ATP synthase (F(1)F(0) ATP synthase or Complex V) produces ATP from ADP in the presence of a proton gradient across the membrane which is generated by electron transport complexes of the respiratory chain. F-type ATPases consist of two structural domains, F(1) - containing the extramembraneous catalytic core, and F(0) - containing the membrane proton channel, linked together by a central stalk and a peripheral stalk. During catalysis, ATP synthesis in the catalytic domain of F(1) is coupled via a rotary mechanism of the central stalk subunits to proton translocation. Part of the complex F(0) domain and the peripheric stalk, which acts as a stator to hold the catalytic alpha(3)beta(3) subcomplex and subunit a/ATP6 static relative to the rotary elements
Domains: Mt_ATP-synt_B (PF05405)

Pathways:
Oxidative phosphorylation (map00190)

Associated metabolites:
Clotrimazole; Adenosine triphosphate; ADP; Phosphate; Water

Gene Ontology:
Component: mitochondrial proton-transporting atp synthase complex, coupling factor f(o); mitochondrial membrane part; membrane part; cell part
Function: transmembrane transporter activity; ion transmembrane transporter activity; cation transmembrane transporter activity; inorganic cation transmembrane transporter activity; monovalent inorganic cation transmembrane transporter activity; hydrogen ion transmembrane transporter activity; substrate-specific transmembrane transporter activity; transporter activity
Process: atp biosynthetic process; nitrogen compound metabolic process; nucleotide metabolic process; nucleoside phosphate metabolic process; nucleobase, nucleoside and nucleotide metabolic process; nucleobase, nucleoside, nucleotide and nucleic acid metabolic process; cellular nitrogen compound metabolic process; metabolic process; purine nucleoside triphosphate biosynthetic process; purine ribonucleoside triphosphate biosynthetic process; atp synthesis coupled proton transport; purine nucleotide biosynthetic process; purine nucleotide metabolic process

References:
PMID 15489334, PMID 16710414, PMID 19608861, PMID 1831354